ModelSEED biochemistry: compounds

hydroxychlorobactene glucoside laurate (cpd32468): formula C58H86O7, charge 0, mass 895.313; SMILES CCCCCCCCCCCC(=O)OC[C@H]1O[C@@H](OC(C)(C)CCC/C(C)=C/C=C/C(C)=C/C=C/C(C)=C/C=C/C=C(C)/C=C/C=C(C)/C=C/c2c(C)ccc(C)c2C)[C@H](O)[C@@H](O)[C@@H]1O; InChIKey NXEFUAFHBLRHFO-WHXPNOMKSA-N; synonyms lauryl-hydroxychlorobactene glucoside; MetaCyc CPD-20629; reaction: Lauroyl-CoA + Hydroxychlorobactene glucoside <=> CoA + hydroxychlorobactene glucoside laurate (rxn45071)
methotrexate tri-L-glutamate (cpd32469): formula C30H32N10O11, charge -4, mass 708.643; SMILES CN(Cc1cnc2nc(N)nc(N)c2n1)c1ccc(C(=O)N[C@@H](CCC(=O)N[C@@H](CCC(=O)N[C@@H](CCC(=O)[O-])C(=O)[O-])C(=O)[O-])C(=O)[O-])cc1; InChIKey SBFRVUOTZGQNGW-FHWLQOOXSA-J; MetaCyc CPD-21139
12-ethyl-8-isobutylbacteriochlorophyll e (cpd32474): formula C52H64MgN4O5, charge 0, mass 848.398; SMILES CCc1c2c3[n]4c1=CC1=[N]5->[Mg]46<-[N]4=C(C=3CC2=O)[C@@H](CCC(=O)OC/C=C(\C)CC/C=C(\C)CCC=C(C)C)[C@H](C)C4=C(C)c2c(C)c(C(C)O)c([n]26)C=C5C(C=O)=C1CC(C)C; MetaCyc CPD-18872; reaction: H+ + Farnesyldiphosphate + 12-ethyl-8-isobutylbacteriochlorophyllide e <=> PPi + 12-ethyl-8-isobutylbacteriochlorophyll e (rxn48399)
(2Z)-4-{9,10-dihydroxy-5-methyl-1-oxo-3H,4H-naphtho[2,3-c]pyran-3-yl}-4-(dimethylamino)-3-hydroxybut-2-enamide (cpd32475): formula C20H23N2O6, charge 1, mass 386.404; SMILES Cc1c2c(c(O)c3c(O)cccc13)C(=O)OC(C(/C(O)=C/C(N)=O)[NH+](C)C)C2; InChIKey CPENHJHQWNCUHT-JYRVWZFOSA-O; MetaCyc CPD-19264; reaction: 2 H+ + 3-[(2Z,4Z)-5-carbamoyl-3-(dimethylamino)-4-hydroxypenta-2,4-dien-1-yl]-1,8-dihydroxy-4-methylnaphthalene-2-carboxylate <=> (2Z)-4-{9,10-dihydroxy-5-methyl-1-oxo-3H,4H-naphtho[2,3-c]pyran-3-yl}-4-(dimethylamino)-3-hydroxybut-2-enamide (rxn43413)
4,9,13,17,21-pentamethyldocosa-4,6,8,12,16,20-hexaenal (cpd32476): formula C27H42O, charge 0, mass 382.628; SMILES CC(C)=CCC/C(C)=C/CC/C(C)=C/CC/C(C)=C/C=C/C=C(\C)CCC=O; InChIKey JZRHHVHPLJFQMO-LUMJXMTQSA-N; MetaCyc CPD-21213
3,4',5,7-tetrahydroxy-3',6-dimethoxyflavone (cpd32477): formula C17H13O8, charge -1, mass 345.285; SMILES COc1cc(-c2oc3cc(O)c(OC)c(O)c3c(=O)c2[O-])ccc1O; InChIKey XWIDINOKCRFVHQ-UHFFFAOYSA-M; synonyms 4',5,7-trihydroxy-3',6-dimethoxyflavonol; quercetagetin 3',6-dimethyl ether; spinacetin; MetaCyc CPD-16776; reaction: S-Adenosyl-L-methionine + Patuletin <=> S-Adenosyl-homocysteine + H+ + 3,4',5,7-tetrahydroxy-3',6-dimethoxyflavone (rxn44561)
2MeO,6'OH-BDE68 (cpd32478): formula C13H8Br4O3, charge 0, mass 531.82; SMILES COc1c(Br)cc(Br)cc1Oc1c(O)cc(Br)cc1Br; InChIKey KMQWWGLIGSFYAT-UHFFFAOYSA-N; synonyms 3,5-dibromo-2-(3,5-dibromo-2-methoxyphenoxy)phenol; MetaCyc CPD-20562; reaction: S-Adenosyl-L-methionine + H+ + 2,4-dibromo-6-(2,4-dibromo-6-hydroxyphenoxy)phenol <=> S-Adenosyl-homocysteine + 2MeO,6'OH-BDE68 (rxn42476)
1-(6-amino-9H-purin-9-yl)-1-deoxy-N-ethyl-beta-D-ribofuranuronamide (cpd32479): formula C12H16N6O4, charge 0, mass 308.296; SMILES CCNC(=O)[C@H]1O[C@@H](n2cnc3c(N)ncnc32)[C@H](O)[C@@H]1O; InChIKey JADDQZYHOWSFJD-FLNNQWSLSA-N; synonyms N-ethyl-5'-carboxamidoadenosine; NECA; adenosine-5'-(N-ethylcarboxamide); MetaCyc CPD-15831
6-deoxy-D-talose (cpd32480): formula C6H12O5, charge 0, mass 164.158; SMILES C[C@H]1OC(O)[C@@H](O)[C@@H](O)[C@H]1O; InChIKey SHZGCJCMOBCMKK-WHZQZERISA-N; MetaCyc CPD-15587
(2-methylphenyl)acetonitrile (cpd32481): formula C9H9NO, charge 0, mass 147.176; SMILES Cc1cc(O)ccc1CC#N; InChIKey WTDOOXGOVBKHHV-UHFFFAOYSA-N; MetaCyc CPD-20967
(3S)-3,7-diaminoheptanoate (cpd32483): formula C7H17N2O2, charge 1, mass 161.223; SMILES [NH3+]CCCC[C@H]([NH3+])CC(=O)[O-]; InChIKey PJDINCOFOROBQW-LURJTMIESA-O; synonyms L-beta-homolysine; MetaCyc CPD-20027
reduced methyl viologen (cpd32485): formula C12H17N2, charge 1, mass 188.272; SMILES CN1C=CC(C2C=C[NH+](C)C=C2)C=C1; InChIKey KJZHLKZXRSCVKH-UHFFFAOYSA-O; MetaCyc CPD-15893
2-nitrocyclohexan-1-one (cpd32486): formula C6H8NO3, charge -1, mass 143.142; SMILES O=C1CCCC[C-]1[N+](=O)[O-]; InChIKey YJTVBGFKXYCUMQ-UHFFFAOYSA-N; MetaCyc CPD-17575
1,2-dihydro-3H-indol-3-one (cpd32487): formula C8H7NO, charge 0, mass 133.149; SMILES Oc1c[nH]c2ccccc12; InChIKey PCKPVGOLPKLUHR-UHFFFAOYSA-N; synonyms 3-oxoindole; indolin-3-one; MetaCyc CPD-18144; reaction: H2O2 + indol => H2O + 1,2-dihydro-3H-indol-3-one (rxn40852)
CDP-1-palmitoyl-2-cis-vaccenoylglycerol (cpd32488): formula C46H81N3O15P2, charge -2, mass 978.104; SMILES CCCCCC/C=C\CCCCCCCCCC(=O)O[C@H](COC(=O)CCCCCCCCCCCCCCC)COP(=O)([O-])OP(=O)([O-])OC[C@H]1O[C@@H](n2ccc(N)nc2=O)[C@H](O)[C@@H]1O; InChIKey SUOOPPGQEZMSRO-YYYJYVQQSA-L; MetaCyc CPD-18356
3,3',5,5'-tetrabromo-2,2'-biphenyldiol (cpd32489): formula C12H6Br4O2, charge 0, mass 500.786; SMILES Oc1c(Br)cc(Br)cc1-c1cc(Br)cc(Br)c1O; InChIKey TXODBIOSWNNKJM-UHFFFAOYSA-N; synonyms MC21-A; MetaCyc CPD-20552; reaction: O2 + 2 H+ + 2 2,4-Dibromophenol + 2 Reduced-ferredoxins <=> 2 H2O + 2 Oxidized-ferredoxins + 3,3',5,5'-tetrabromo-2,2'-biphenyldiol (rxn41792)
3alpha-hydroxy-ent-kaurene (cpd32490): formula C20H32O, charge 0, mass 288.472; SMILES C=C1C[C@@]23CCC4C(C)(C)[C@H](O)CC[C@@]4(C)C2CC[C@H]1C3; InChIKey FJIWRWGGQJFHEL-VJCDHAPVSA-N; MetaCyc CPD-16690
sesterfisherate (cpd32492): formula C25H39O3, charge -1, mass 387.581; SMILES C/C1=C2\CC[C@@H](C)[C@@H]2CC[C@H](C)[C@H]2C[C@@]3(C(=O)[O-])CC[C@H](C(C)C)[C@@H]3C[C@]12O; InChIKey SLCDJJDPKICHGM-ZIFIXUEUSA-M; synonyms sesterfisheric acid; MetaCyc CPD-20217
3,7-dimethoxy-1,2-didehydrocrinan (cpd32494): formula C18H22NO4, charge 1, mass 315.368; SMILES COc1c2c(cc3c1OCO3)C13C=CC(OC)CC1[NH+](CC3)C2; InChIKey RNEXSBPDDRJJIY-UHFFFAOYSA-O; synonyms bulphanidine; buphanidrine; MetaCyc CPD-19440
cinerulose B (cpd32495): formula C6H10O4, charge 0, mass 146.143; SMILES C[C@@H]1O[C@H](O)[C@H](O)CC1=O; InChIKey ATPYMFXOZQEWIG-LFRDXLMFSA-N; MetaCyc CPD-15811
beta-chitobiose 6'-phosphate (cpd32496): formula C12H25N2O12P, charge 0, mass 420.309; SMILES [NH3+][C@@H]1[C@@H](O)[C@H](O[C@@H]2O[C@H](COP(=O)([O-])[O-])[C@@H](O)[C@H](O)[C@H]2[NH3+])[C@@H](CO)O[C@H]1O; InChIKey NPPBXRUFMKQFPT-PMCTYKHCSA-N; MetaCyc CPD-16166
hypholomine B (cpd32498): formula C26H17O10, charge -1, mass 490.422; SMILES O=c1cc(O)cc([C-]2c3c(cc(/C=C/c4ccc(O)c(O)c4)oc3=O)O[C@@H]2c2ccc(O)c(O)c2)o1; InChIKey DHDPBKCZNTZHEJ-LEMSEOMWSA-N; MetaCyc CPD-20622
3-epoxy-16-methoxy-2,3-dihydrotabersonine (cpd32499): formula C22H27N2O4, charge 1, mass 383.466; SMILES CC[C@]12C=CC[NH+]3CC[C@@]4(c5ccc(OC)cc5NC45OC5(C(=O)OC)C1)[C@@H]32; InChIKey BOHJHCDMBHKGFD-OGQGWYMCSA-O; MetaCyc CPD-19893; reaction: (3R)-3-hydroxy-16-methoxy-1,2-didehydro-2,3-dihydrotabersonine <=> 3-epoxy-16-methoxy-2,3-dihydrotabersonine (rxn47639)
(E)-2,4,6-trimethyltetracos-2-enoate (cpd32500): formula C27H51O2, charge -1, mass 407.699; SMILES CCCCCCCCCCCCCCCCCC[C@H](C)C[C@H](C)/C=C(\C)C(=O)[O-]; InChIKey SJZUAPDAKBPNQS-JSMKFMQKSA-M; synonyms (E)-2,4,6-trimethyltetracos-2-enoic acid; C27-mycolipenate; C27-mycolipenic acid; mycolipenate; mycolipenic acid; phthioenoate; phthioenoic acid; MetaCyc CPD-18563
3-hydroxybisnoryangonin (cpd32501): formula C13H9O5, charge -1, mass 245.211; SMILES O=c1cc(/C=C/c2ccc(O)cc2)oc([O-])c1O; InChIKey VTOKNDHERQFZLL-ZZXKWVIFSA-M; MetaCyc CPD-20619
4-{[(2S,5S)-5-[(4-hydroxyphenyl)methyl] piperazin-2-yl]methyl}phenol (cpd32502): formula C18H23N2O2, charge 1, mass 299.392; SMILES Oc1ccc(C[C@H]2C[NH2+][C@@H](Cc3ccc(O)cc3)CN2)cc1; InChIKey CMWOCHXOAOFYCY-HOTGVXAUSA-O; MetaCyc CPD-21532; reaction: 2 Donor-H2 + (2S)-2-[(E)-[(2S)-2-amino-3-(4-hydroxyphenyl)propylidene]amino]-3-(4-hydroxyphenyl)propanal <=> H2O + 2 Acceptor + 4-{[(2S,5S)-5-[(4-hydroxyphenyl)methyl] piperazin-2-yl]methyl}phenol (rxn44661)
3-hydroxytyrosol (cpd32505): formula C8H10O3, charge 0, mass 154.165; SMILES OCCc1ccc(O)c(O)c1; InChIKey JUUBCHWRXWPFFH-UHFFFAOYSA-N; MetaCyc CPD-15887; reaction: O2 + FADH2 + Tyrosol => H2O + FAD + 3-hydroxytyrosol (rxn44674)
tylonolide (cpd32506): formula C23H36O7, charge 0, mass 424.533; SMILES CC[C@H]1OC(=O)C[C@@H](O)[C@H](C)[C@@H](O)[C@@H](CC=O)C[C@@H](C)C(=O)/C=C/C(C)=C/[C@@H]1CO; InChIKey XMEGXHDYCSUOJC-KXOLBLKYSA-N; MetaCyc CPD-15957
tirandamycin D (cpd32511): formula C22H26NO6, charge -1, mass 401.458; SMILES CC1=CC(=O)C2OC1(C)O[C@H]([C@H](C)/C=C(C)/C=C/C([O-])=C1\C(=O)CNC1=O)[C@H]2C; InChIKey WORJTWSOUPGODS-JFKYFUHISA-M; MetaCyc CPD-18218; reaction: Acceptor + tirandamycin F <=> Donor-H2 + tirandamycin D (rxn46379)
20alpha-dihydrocortisol (cpd32512): formula C21H32O5, charge 0, mass 364.481; SMILES C[C@]12CCC(=O)C=C1CC[C@@H]1[C@@H]2[C@@H](O)C[C@@]2(C)[C@H]1CC[C@]2(O)[C@@H](O)CO; InChIKey AWWCEQOCFFQUKS-FJWDNACWSA-N; synonyms 20alpha-hydroxycortisol; MetaCyc CPD-16568; reaction: NADH + H+ + Cortisol <=> NAD + 20alpha-dihydrocortisol (rxn47215)
8-O-methylfusarubin (cpd32516): formula C16H16O7, charge 0, mass 320.298; SMILES COc1cc(OC)c2c(c1O)C(=O)C1=C(COC(C)(O)C1)C2=O; InChIKey UCYOFXBWPFDSQB-UHFFFAOYSA-N; MetaCyc CPD-18187; reaction: 8-O-methylfusarubin => 8-O-methylfusarubin alcohol (rxn45430)
2,4-dimethyl-icos-14-enoate (cpd32519): formula C22H41O2, charge -1, mass 337.565; SMILES CCCCC/C=C/CCCCCCCCCC(C)CC(C)C(=O)[O-]; InChIKey JYJGRCLZDAFXRW-CMDGGOBGSA-M; synonyms (14E)-2,4-dimethyl-icos-14-enoate; 2,4-dimethyl-icos-14-enoic acid; MetaCyc CPD-18593
2-phenylethyl 6-O-beta-D-xylopyranosyl-beta-D-glucopyranoside (cpd32520): formula C19H28O10, charge 0, mass 416.424; SMILES O[C@@H]1[C@@H](O)[C@H](OCCc2ccccc2)O[C@H](CO[C@@H]2OC[C@@H](O)[C@H](O)[C@H]2O)[C@H]1O; InChIKey ZRGXCWYRIBRSQA-BMVMOQKNSA-N; synonyms 2-phenylethyl beta-primeveroside; MetaCyc CPD-14735; reaction: H2O + 2-phenylethyl 6-O-beta-D-xylopyranosyl-beta-D-glucopyranoside <=> 2-phenylethanol + beta-Primeverose (rxn46204)
rhizoxin (cpd32522): formula C35H47NO9, charge 0, mass 625.758; SMILES CO[C@@H](/C(C)=C/C=C/C(C)=C/c1coc(C)n1)[C@@H](C)[C@@H]1C[C@H](O)[C@@]2(C)O[C@@H]2/C=C/[C@@H](C)[C@H]2C[C@H](CC(=O)O2)C[C@@H]2O[C@H]2C(=O)O1; InChIKey OWPCHSCAPHNHAV-QIPOKPRISA-N; MetaCyc CPD-21477
5-(hydroxymethyl)-2-methyl-4(1H)-pyrimidinone (cpd32525): formula C6H8N2O2, charge 0, mass 140.141; SMILES Cc1nc(=O)c(CO)c[nH]1; InChIKey ATTZFOQANXUZIP-UHFFFAOYSA-N; synonyms 5-(hydroxymethyl)-2-methylpyrimidin-4(1H)-one; 5-(hydroxymethyl)-2-methylpyrimidin-4-ol; MetaCyc CPD-15778; reaction: H2O + 5-(2-Hydroxyethyl)-3-(4-hydroxy-2-methylpyrimidin-5-ylmethyl)-4-methylthiazolium chloride <=> H+ + 4-Methyl-5--2-hydroxyethyl-thiazole + 5-(hydroxymethyl)-2-methyl-4(1H)-pyrimidinone (rxn46307)
xenorhabdin I (cpd32527): formula C11H14N2O2S2, charge 0, mass 270.364; SMILES CCCCCC(=O)Nc1c2sscc-2[nH]c1=O; InChIKey YBDAGRFUBLIKGW-UHFFFAOYSA-N; MetaCyc CPD-17942
ethyl propanoate (cpd32528): formula C5H10O2, charge 0, mass 102.133; SMILES CCOC(=O)CC; InChIKey FKRCODPIKNYEAC-UHFFFAOYSA-N; MetaCyc CPD-19958; reaction: Propionyl-CoA + Ethanol <=> CoA + ethyl propanoate (rxn42391)
(3R,4R)-3-[(1S)-1-hydroxyheptyl]-4-(hydroxymethyl)oxolan-2-one (cpd32529): formula C12H22O4, charge 0, mass 230.303; SMILES CCCCCC[C@H](O)[C@@H]1C(=O)OC[C@H]1CO; InChIKey JWZVDINGVWOBKH-OUAUKWLOSA-N; synonyms VB-D; virginiae butanolide D; MetaCyc CPD-19912
alectrol (cpd32531): formula C19H22O6, charge 0, mass 346.379; SMILES CC1=C[C@H](O/C=C2/C(=O)O[C@H]3[C@@H]2C=C2CCCC(C)(C)C23O)OC1=O; InChIKey FIKOOQXJBAJJSE-YTQTXRHFSA-N; MetaCyc CPD-14660
12-epi-hapalindole J (cpd32532): formula C21H24N2, charge 0, mass 304.434; SMILES [C-]#[N+][C@@H]1[C@H]2c3c[nH]c4cccc(c34)C(C)(C)[C@H]2CC[C@@]1(C)C=C; InChIKey SLUFHMQYBPOTFZ-XJRBWHPUSA-N; MetaCyc CPD-20808
6-chloro-L-tryptophan (cpd32534): formula C11H11ClN2O2, charge 0, mass 238.673; SMILES [NH3+][C@@H](Cc1c[nH]c2cc(Cl)ccc12)C(=O)[O-]; InChIKey FICLVQOYKYBXFN-VIFPVBQESA-N; synonyms (2S)-2-azaniumyl-3-(6-chloro-1H-indol-3-yl)propanoate; 6-chlorotryptophan zwitterion; MetaCyc CPD-20612; ChEBI 139335; reaction: O2 + L-Tryptophan + H+ + Cl- + FADH2 => 2 H2O + FAD + 6-chloro-L-tryptophan (rxn45898)